Sodium
Mus musculus, Comparative Toxicogenomics Database, MeSH D012964

Sodium affects the expression of mRNA:
- Scnn1a, Scnn1g (PMID 15261163)

Sodium deficiency results in increased expression of mRNA:
- REN (PMID 19767874)

Sodium deficiency results in increased expression of protein:
- REN (PMID 19767874)

Sodium results in decreased expression of mRNA:
- REN (PMID 19536436)

Sodium results in decreased expression of protein:
- REN (PMID 19536436)

Sodium results in decreased secretion of protein:
- REN (PMID 19536436)

Sodium affects the activity of protein:
- Trpv1 (PMID 18230619)

Interactions in context:
- COL1A2 protein affects the abundance of Sodium (PMID 10913914)
- EDN1 protein affects the export of Sodium (PMID 16340664)
- EDN1 protein affects the susceptibility to Sodium (PMID 16340664)
- FGF23 protein results in decreased transport of Sodium (PMID 17699549)
- FGF23 protein results in decreased transport of [Sodium co-treated with Phosphates] (PMID 16076377)
- VDR protein affects the reaction [FGF23 protein results in decreased transport of [Sodium co-treated with Phosphates]] (PMID 16076377)
- FGF7 protein results in increased transport of Sodium (PMID 12757114)
- 2-(1H-indazol-4-yl)-6-(4-methanesulfonylpiperazin-1-ylmethyl)-4-morpholin-4-ylthieno(3,2-d)pyrimidine inhibits the reaction [INS1 protein results in increased transport of Sodium] (PMID 20880397)
- 2-cyclopentyl-4-(5-phenyl-1H-pyrrolo(2,3-b)pyridin-3-yl)-benzoic acid deficiency inhibits the reaction [INS1 protein results in increased transport of Sodium] (PMID 20880397)
- Akt-I-1,2 compound inhibits the reaction [INS1 protein results in increased transport of Sodium] (PMID 20880397)
- INS1 protein results in increased transport of Sodium (PMID 20880397)
- PI103 inhibits the reaction [INS1 protein results in increased transport of Sodium] (PMID 20880397)
- Wortmannin inhibits the reaction [INS1 protein results in increased transport of Sodium] (PMID 20880397)
- Barium inhibits the reaction [KCNK1 protein results in increased transport of Sodium] (PMID 16847696)
- KCNK1 protein results in increased transport of Sodium (PMID 16847696)
- Quinidine inhibits the reaction [KCNK1 protein results in increased transport of Sodium] (PMID 16847696)
- KLK1 protein affects the susceptibility to [Amiloride results in increased secretion of Sodium] (PMID 18086683)
- NPR1 protein affects the transport of Sodium (PMID 12824076)
- PPARG protein affects the abundance of Sodium (PMID 16007095)
- Sodium inhibits the reaction [Enalapril results in increased expression of REN mRNA] (PMID 19536436)
- Sodium inhibits the reaction [Enalapril results in increased expression of REN protein] (PMID 19536436)
- Sodium inhibits the reaction [Enalapril results in increased secretion of REN protein] (PMID 19536436)
- SCN8A protein results in increased transport of Sodium (PMID 16020462)
- Tetrodotoxin inhibits the reaction [SCN8A protein results in increased transport of Sodium] (PMID 16020462)
- [Tetrodotoxin results in decreased activity of [SCN8A protein co-treated with SCN9A protein]] which affects the transport of Sodium (PMID 23382806)
- SCN9A protein results in increased transport of Sodium (PMID 16020462)
- Tetrodotoxin inhibits the reaction [SCN9A protein results in increased transport of Sodium] (PMID 16020462)
- SCNN1A protein affects the transport of Sodium (PMID 8617496)
- SCNN1B protein affects the transport of Sodium (PMID 8617496)
- SCNN1G protein affects the transport of Sodium (PMID 8617496)
- SLC12A1 protein alternative form affects the transport of [Sodium co-treated with Chlorides] (PMID 11249848)
- SLC6A11 protein binds to and results in increased uptake of Sodium (PMID 15981712)
- SLC6A11 protein results in increased uptake of [gamma-Aminobutyric Acid co-treated with Sodium co-treated with Chlorides] (PMID 15981712)
- Sodium promotes the reaction [SLC6A11 protein results in increased uptake of gamma-Aminobutyric Acid] (PMID 15981712)
- TRPC6 protein results in increased transport of Sodium (PMID 11179201)
- TRPM4 protein results in increased transport of Sodium (PMID 17188667)
- TRPM7 gene mutant form results in increased abundance of Sodium (PMID 30770447)
- Sodium affects the reaction [TRPV1 protein results in increased abundance of Calcium] (PMID 18230619)

Effects on cell and tissue processes:
- Sodium deficiency results in decreased gamma-aminobutyric acid import, in Frontal Lobe (PMID 30170018)
- Sodium deficiency inhibits the reaction [Silicon Dioxide results in increased necrotic cell death], in Pulmonary Alveoli, Macrophages, Cell Line (PMID 34170461)
- [Atrazine affects sodium ion homeostasis] which results in increased abundance of Sodium, in Kidney (PMID 33960999)
- [Atrazine results in decreased sodium ion homeostasis] which results in increased abundance of Sodium, in Serum (PMID 27112537)
- [[Cefoperazone co-treated with sodium arsenate] results in decreased sodium ion homeostasis] which results in increased abundance of Sodium, in Serum (PMID 33901602)
- Lycopene inhibits the reaction [[Atrazine affects sodium ion homeostasis] which results in increased abundance of Sodium], in Kidney (PMID 33960999)
- Lycopene inhibits the reaction [[Atrazine results in decreased sodium ion homeostasis] which results in increased abundance of Sodium], in Serum (PMID 27112537)
- 3-(2-hydroxy-4-(1,1-dimethylheptyl)phenyl)-4-(3-hydroxypropyl)cyclohexanol affects the reaction [Ouabain promotes the reaction [Sodium results in increased sodium ion import across plasma membrane]], in Kidney Tubules, Cells (PMID 33087396)
- 3-(2-hydroxy-4-(1,1-dimethylheptyl)phenyl)-4-(3-hydroxypropyl)cyclohexanol inhibits the reaction [Bumetanide inhibits the reaction [Sodium results in increased sodium ion import across plasma membrane]], in Kidney Tubules, Cells (PMID 33087396)
- 3-(2-hydroxy-4-(1,1-dimethylheptyl)phenyl)-4-(3-hydroxypropyl)cyclohexanol promotes the reaction [Sodium results in increased sodium ion import across plasma membrane], in Kidney Tubules, Cells (PMID 33087396)
- Bumetanide inhibits the reaction [Ouabain promotes the reaction [Sodium results in increased sodium ion import across plasma membrane]], in Kidney Tubules, Cells (PMID 33087396)
- Bumetanide inhibits the reaction [Sodium results in increased sodium ion import across plasma membrane], in Kidney Tubules, Cells (PMID 33087396)
- FAAH protein affects the reaction [PF 3845 promotes the reaction [Sodium results in increased sodium ion import across plasma membrane]], in Kidney Tubules, Cells (PMID 33087396)
- Ouabain affects the reaction [3-(2-hydroxy-4-(1,1-dimethylheptyl)phenyl)-4-(3-hydroxypropyl)cyclohexanol promotes the reaction [Sodium results in increased sodium ion import across plasma membrane]], in Kidney Tubules, Cells (PMID 33087396)
- Ouabain promotes the reaction [Sodium results in increased sodium ion import across plasma membrane], in Kidney Tubules, Cells (PMID 33087396)
- PF 3845 promotes the reaction [Sodium results in increased sodium ion import across plasma membrane], in Kidney Tubules, Cells (PMID 33087396)
- Sodium results in increased sodium ion import across plasma membrane, in Kidney Tubules, Cells (PMID 33087396)
